Reaction: diphosphate + O-(S-glycylpantetheine-4'-phosphoryl)-L-serine residue + AMP = a holo-[SfmB glycyl-carrier protein] + glycine + ATP
Mass and charge balanced.

The same reaction in each source database:
- MetaCyc: glycine + a holo-[SfmB glycyl-carrier protein] + ATP => a glycyl-[SfmB glycyl-carrier-protein] + AMP + diphosphate

Names: glyine--[glycyl-carrier protein] ligase
EC numbers: 6.2.1.66 (glyine--[glycyl-carrier protein] ligase)
Source identifiers: MetaCyc RXN-16726
MetaNetX MNXR120328
